Viridiplantae: enzymatic reactions outside pathways, EC 4.2 (part 2 of 3)

Source: PlantCyc

Reactions (part 2 of 3):
- carbonic acid <=> H2O + CO2 (EC 4.2.1.1; CARBODEHYDRAT-RXN)
   enzyme: carbonate dehydratase [Arabidopsis thaliana], encoded by CA2 (AT5G14740); evidence: PMID 7520589. Note: The cDNA encoding a β-carbonic anhydrase (β-CA2) has been identified and partially characterized in Arabidopsis thalaiana. The β-CA2 was localized to the cytosol indicating a different role than the β-CA1. The expression of β-CA2 was independent from light underlining the possible involvement of the enzyme in the synthesis of bicarbonate, the substrate for PEP carboxylase.
   enzyme: carbonate dehydratase [Arabidopsis thaliana], encoded by CA1 (AT3G01500); evidence: PMID 1463847, 8029363, 7520589. Note: The cDNA encoding a β-carbonic anhydrase (β-CA1) has been identified and partially characterized in Arabidopsis thaliana. The β-CA1 expression responded to elevated CO2 levels indicating the possibility for perceiving and responding to changes in environmental CO2 concentrations at the genetic level. The enzyme was localized to the chloroplast.
- a 2,3,4-saturated (3R)-3-hydroxyacyl-CoA <=> a (2Z)-2-enoyl-CoA + H2O (EC 4.2.1.17; RXN-7838)
   enzyme: L-3-hydroxyacyl-CoA hydro-lyase [Cucumis sativus], encoded by MFP-a; evidence: PMID 8051146. Note: At least three forms of multifunctional protein (MFP) have been purified from cucumber peroxisome. MFP I (74 kDa) is a trifunctional enzyme possessing 2-enoyl-CoA hydratase (L-3-hydroxyacyl-CoA hydro-lyase), D-3-hydroxyacyl-CoA epimerase and L-3-hydroxyacyl-CoA dehydrogenase activities. MFP II (76.5 kDa) and MFP III (81 kDa) are tetrafunctional enzymes having delta-3, delta2-enoyl-CoA isomerase, 2-enoyl-CoA hydratase (L-3-hydroxyacyl-CoA hydro-lyase), D-3-hydroxyacyl-CoA epimerase and L-3-hydroxyacyl-CoA dehydrogenase activities. In addition, a cDNA clone was reported to encode a tetrafunctional MFP but differs from MFP II and MFP III. Expressing the cDNA in E. coli and characterization of the purified recombinant protein revealed four activities, delta-3, delta2-enoyl-CoA isomerase, 2-enoyl-CoA hydratase (L-3-hydroxyacyl-CoA hydro-lyase), D-3-hydroxyacyl-CoA epimerase and L-3-hydroxyacyl-CoA dehydrogenase activities. The ratio of the four activities is 1:4000:3:20.
   enzyme: L-3-hydroxyacyl-CoA hydro-lyase [Cucumis sativus], gene not recorded (protein MFP III); evidence: PMID 7766696, 8051146. Note: At least three forms of multifunctional protein (MFP) have been purified from cucumber peroxisome. MFP I (74 kDa) is a trifunctional enzyme possessing 2-enoyl-CoA hydratase (L-3-hydroxyacyl-CoA hydro-lyase), D-3-hydroxyacyl-CoA epimerase and L-3-hydroxyacyl-CoA dehydrogenase activities. MFP II (76.5 kDa) and MFP III (81 kDa) are tetrafunctional enzymes having delta-3, delta2-enoyl-CoA isomerase, 2-enoyl-CoA hydratase (L-3-hydroxyacyl-CoA hydro-lyase), D-3-hydroxyacyl-CoA epimerase and L-3-hydroxyacyl-CoA dehydrogenase activities. In addition, a cDNA clone was reported to encode a tetrafunctional MFP but differs from MFP II and MFP III. Expressing the cDNA in E. coli and characterization of the purified recombinant protein revealed four activities, delta-3, delta2-enoyl-CoA isomerase, 2-enoyl-CoA hydratase (L-3-hydroxyacyl-CoA hydro-lyase), D-3-hydroxyacyl-CoA epimerase and L-3-hydroxyacyl-CoA dehydrogenase activities. The ratio of the four activities is 1:4000:3:20.
- geranyl pyrophosphate <=> pinene + pyrophosphate (EC 4.2.3.14; 4.2.3.14-RXN)
   enzyme: pinene synthase [Arabidopsis thaliana], encoded by AT3G25810
   enzyme: fenchol synthase [Ocimum basilicum], encoded by FES; evidence: PMID 15516500. Note: A cDNA clone was isolated from Ocimum bascilicum. This was recombinantly expressed in E.coli and the protein was characterized. The cDNA encodes a protein sequence which is 95.1% identitical to β-myrcene synthase. The gene was named FES and it catalyzes the formation of fenchol, a-pinene, limonene, and one additional unidentified monoterpene.
- (2E,6E)-farnesyl pyrophosphate => sesquisabinene + pyrophosphate (EC 4.2.3; RXN-8622)
   enzyme: sesquisabinene synthase [Zea mays], encoded by TPS10; evidence: PMID 16418295. Note: A gene with sequence similarities with terpene synthases from other species was isolated from a maize ESTs library. The gene was introduced into Arabidopsis thaliana (which does not normally release volatile terpenes at the rosette stage) for analysis of mixture of sesquiterpenes produced by the gene product. The enzyme encoded by the maize TPS10 was thereby shown to produce (in decreasing quantities): (E)-β-farnesene, (-)-endo-α-bergamotene, β-sesquiphellandrene, (S)-β-bisabolene, α-zingiberene and sesquisabinene. The gene was also heterologously expressed in Escherichia coli, where it was shown to produce the same mixture of sesquiterpenes.
- (2E,6E)-farnesyl pyrophosphate => β-gurjunene + pyrophosphate (EC 4.2.3; RXN-8560)
   enzyme: β-gurjunene synthase [Abies grandis], encoded by f-γhum (AG5); evidence: PMID 9442047. Note: γ-Humulene synthase is primarily involved in the biosynthesis of sesquiterpenes in Abies grandis (Grand Fir) but has been shown to produce a range of monoterpenes when incubated in the presence of geranyl diphosphate. Sesquiterpenes detected (in decreasing amounts): γ-humulene (28.6%), sibirene (15.1%), longifolene (11.8%), β-himachalene (7.2%), γ-himachalene (5.8%), α-himachalene (4.8%), (S)-β-bisabolene (3.9%), α-longipinene (3.4%), (+)-sativene (3.1%), α-ylangene (2.7%), β-gurjunene (2.0%), (E) γ-bisabolene (1.9%), β-longipinene (1.5%), (E)-β-farnesene (1.3%). A large number of sesquiterpenes produced in small amounts were also detected: α-cubebene (0.9%), (+)-δ-amorphene (0.5%), (-)-α-amorphene (0.5%), β-ylangene (0.3%), longicyclene (0.2%), α-cubebene (0.1%), (-)-β-cubebene (0.1%), α-copaene (0.1%), (Z,E)-germacrene B (0.1%), and cyclosativene (<0.1%). Twenty-six additional sesquiterpenes in amounts below 1% were detected. Monoterpenes detected (in decreasing amounts): (4S)-limonene (65%), terpinolene (21%), β-myrcene (9%), (E)-β-ocimene (5%) and several other detected in minor amounts (less than 1%).
- 2-[(6'-methylsulfanyl)hexyl]malate => 3-[(6'-methylsulfanyl)hexyl]malate (EC 4.2.1.170; RXNQT-4173)
   enzyme: methylthioalkylmalate isomerase [Arabidopsis thaliana], encoded by AT2G43100; evidence: PMID 19597944. Note: Isopropylmalate isomerase is supposed to be composed of one large and one small subunit. The large subunit is encoded by a single gene in the Arabidopsis genome (At4G13430, IPMI LSU1, AtLeuC1), whereas the small subunit is encoded by three genes (AT2G43090, IPMI SSU1; AT2G43100, IPMI SSU2; At3G58990, IPMI SSU3). The large subunit was shown, by mutant analysis, to be involved in both the methionine chain elongation pathway and the leucine biosynthesis pathway, whereas the small subunits appeared to be specific for each pathway. IPMI SSU1 is most likely to be involved in leucine biosynthesis, since a knock-out mutant of the gene was lethal. The knock-out mutant of IPMI SSU2, showed a shift towards short-chain glucosinolates, indicating of its role in glucosinolate biosynthesis. The IPMI SSU3 mutant had a very weak phenotype. Profiling of glucosinolates in leaves and seeds did not reveal any substantial changes in comparison to the wild type. The enzyme activity has not been characterized in an enzyme assay, and there is currently no enzyme property data.
   enzyme: methylthioalkylmalate isomerase [Arabidopsis thaliana], encoded by AT4G13430. Note: Isopropylmalate isomerase is supposed to be composed of one large and one small subunit. The large subunit is encoded by a single gene in the Arabidopsis genome (At4G13430, IPMI LSU1, AtLeuC1), whereas the small subunit is encoded by three genes (AT2G43090, IPMI SSU1; AT2G43100, IPMI SSU2; At3G58990, IPMI SSU3). The large subunit was shown, by mutant analysis, to be involved in both the methionine chain elongation pathway and the leucine biosynthesis pathway, whereas the small subunits appeared to be specific for each pathway. IPMI SSU1 is most likely to be involved in leucine biosynthesis, since a knock-out mutant of the gene was lethal. The knock-out mutant of IPMI SSU2, showed a shift towards short-chain glucosinolates, indicating of its role in glucosinolate biosynthesis. The IPMI SSU3 mutant had a very weak phenotype. Profiling of glucosinolates in leaves and seeds did not reveal any substantial changes in comparison to the wild type. The enzyme activity has not been characterized in an enzyme assay, and there is currently no enzyme property data.
- (2E,6E)-farnesyl pyrophosphate => (-)-α-cuprenene + pyrophosphate (EC 4.2.3.95; RXN-8426)
   enzyme: α-cuprenene synthase [Arabidopsis thaliana], encoded by AT5G44630; located in cytosol; evidence: PMID 15918888. Note: The terpene synthase coded by AT5G44630 in Arabidopsis thaliana produces a large number of volatile sesquiterpenes from farnesyl diphosphate. The variety of products can be accounted for by rearrangements in unstable intermediates. The major products are (+)-α-barbatene and (+)-thujopsene, while 11 other identified compounds and a number of unidentified compounds are also produced.
- geranyl pyrophosphate => (+)-2-carene + pyrophosphate (EC 4.2.3; RXN-5122)
   enzyme: 2-carene synthase [Arabidopsis thaliana], encoded by TPS10 (AT2G24210); evidence: PMID 10700382. Note: Partial protein lacking the first 36 amino acids of the polypeptide. These 36 acids are postulated to be part of the targeting signal. Therefore the truncation does not affect the mature protein studied in E.coli. β-Myrcene is the main conversion product catalyzed by TPS10 (56%), followed by (E)-β-ocimene (20%) and minor amounts of cyclic monoterpenes (each less than 5%): limonene, 2-carene and tricyclene.
- 2 H+ + (9Z,11E,14Z)-(13S)-hydroperoxyoctadeca-(9,11,14)-trienoate <=> (9Z)-(13S)-12,13-epoxyoctadeca-9,11-dienoate + H2O (EC 4.2.1.92; HYDROPEROXIDE-DEHYDRATASE-RXN)
   enzyme: allene oxide synthase [Arabidopsis thaliana], encoded by CYP74A1 (AT5G42650)
- (2E,6E)-farnesyl pyrophosphate => (+)-thujopsene + pyrophosphate (EC 4.2.3.79; RXN-8418)
   enzyme: (+)-thujopsene synthase [Arabidopsis thaliana], encoded by AT5G44630; located in cytosol; evidence: PMID 15918888. Note: The terpene synthase coded by AT5G44630 in Arabidopsis thaliana produces a large number of volatile sesquiterpenes from farnesyl diphosphate. The variety of products can be accounted for by rearrangements in unstable intermediates. The major products are (+)-α-barbatene and (+)-thujopsene, while 11 other identified compounds and a number of unidentified compounds are also produced.
- 2-[(4'-methylsulfanyl)butyl]malate => 3-[(4'-methylsulfanyl)butyl]malate (EC 4.2.1.170; RXNQT-4167)
   enzyme: methylthioalkylmalate isomerase [Arabidopsis thaliana], encoded by AT2G43100; evidence: PMID 19597944. Note: Isopropylmalate isomerase is supposed to be composed of one large and one small subunit. The large subunit is encoded by a single gene in the Arabidopsis genome (At4G13430, IPMI LSU1, AtLeuC1), whereas the small subunit is encoded by three genes (AT2G43090, IPMI SSU1; AT2G43100, IPMI SSU2; At3G58990, IPMI SSU3). The large subunit was shown, by mutant analysis, to be involved in both the methionine chain elongation pathway and the leucine biosynthesis pathway, whereas the small subunits appeared to be specific for each pathway. IPMI SSU1 is most likely to be involved in leucine biosynthesis, since a knock-out mutant of the gene was lethal. The knock-out mutant of IPMI SSU2, showed a shift towards short-chain glucosinolates, indicating of its role in glucosinolate biosynthesis. The IPMI SSU3 mutant had a very weak phenotype. Profiling of glucosinolates in leaves and seeds did not reveal any substantial changes in comparison to the wild type. The enzyme activity has not been characterized in an enzyme assay, and there is currently no enzyme property data.
   enzyme: methylthioalkylmalate isomerase [Arabidopsis thaliana], encoded by AT4G13430. Note: Isopropylmalate isomerase is supposed to be composed of one large and one small subunit. The large subunit is encoded by a single gene in the Arabidopsis genome (At4G13430, IPMI LSU1, AtLeuC1), whereas the small subunit is encoded by three genes (AT2G43090, IPMI SSU1; AT2G43100, IPMI SSU2; At3G58990, IPMI SSU3). The large subunit was shown, by mutant analysis, to be involved in both the methionine chain elongation pathway and the leucine biosynthesis pathway, whereas the small subunits appeared to be specific for each pathway. IPMI SSU1 is most likely to be involved in leucine biosynthesis, since a knock-out mutant of the gene was lethal. The knock-out mutant of IPMI SSU2, showed a shift towards short-chain glucosinolates, indicating of its role in glucosinolate biosynthesis. The IPMI SSU3 mutant had a very weak phenotype. Profiling of glucosinolates in leaves and seeds did not reveal any substantial changes in comparison to the wild type. The enzyme activity has not been characterized in an enzyme assay, and there is currently no enzyme property data.
- (2E,6E)-farnesyl pyrophosphate => α-cubebene + pyrophosphate (EC 4.2.3; RXN-8548)
   enzyme: α-cubebene synthase [Abies grandis], encoded by f-γhum (AG5); evidence: PMID 9442047. Note: γ-Humulene synthase is primarily involved in the biosynthesis of sesquiterpenes in Abies grandis (Grand Fir) but has been shown to produce a range of monoterpenes when incubated in the presence of geranyl diphosphate. Sesquiterpenes detected (in decreasing amounts): γ-humulene (28.6%), sibirene (15.1%), longifolene (11.8%), β-himachalene (7.2%), γ-himachalene (5.8%), α-himachalene (4.8%), (S)-β-bisabolene (3.9%), α-longipinene (3.4%), (+)-sativene (3.1%), α-ylangene (2.7%), β-gurjunene (2.0%), (E) γ-bisabolene (1.9%), β-longipinene (1.5%), (E)-β-farnesene (1.3%). A large number of sesquiterpenes produced in small amounts were also detected: α-cubebene (0.9%), (+)-δ-amorphene (0.5%), (-)-α-amorphene (0.5%), β-ylangene (0.3%), longicyclene (0.2%), α-cubebene (0.1%), (-)-β-cubebene (0.1%), α-copaene (0.1%), (Z,E)-germacrene B (0.1%), and cyclosativene (<0.1%). Twenty-six additional sesquiterpenes in amounts below 1% were detected. Monoterpenes detected (in decreasing amounts): (4S)-limonene (65%), terpinolene (21%), β-myrcene (9%), (E)-β-ocimene (5%) and several other detected in minor amounts (less than 1%).
- (2E,6E)-farnesyl pyrophosphate => β-himachalene + pyrophosphate (EC 4.2.3; RXN-8544)
   enzyme: β-himachalene synthase [Abies grandis], encoded by f-γhum (AG5); evidence: PMID 9442047. Note: γ-Humulene synthase is primarily involved in the biosynthesis of sesquiterpenes in Abies grandis (Grand Fir) but has been shown to produce a range of monoterpenes when incubated in the presence of geranyl diphosphate. Sesquiterpenes detected (in decreasing amounts): γ-humulene (28.6%), sibirene (15.1%), longifolene (11.8%), β-himachalene (7.2%), γ-himachalene (5.8%), α-himachalene (4.8%), (S)-β-bisabolene (3.9%), α-longipinene (3.4%), (+)-sativene (3.1%), α-ylangene (2.7%), β-gurjunene (2.0%), (E) γ-bisabolene (1.9%), β-longipinene (1.5%), (E)-β-farnesene (1.3%). A large number of sesquiterpenes produced in small amounts were also detected: α-cubebene (0.9%), (+)-δ-amorphene (0.5%), (-)-α-amorphene (0.5%), β-ylangene (0.3%), longicyclene (0.2%), α-cubebene (0.1%), (-)-β-cubebene (0.1%), α-copaene (0.1%), (Z,E)-germacrene B (0.1%), and cyclosativene (<0.1%). Twenty-six additional sesquiterpenes in amounts below 1% were detected. Monoterpenes detected (in decreasing amounts): (4S)-limonene (65%), terpinolene (21%), β-myrcene (9%), (E)-β-ocimene (5%) and several other detected in minor amounts (less than 1%).
- geranyl pyrophosphate => (+)-α-pinene + pyrophosphate (EC 4.2.3.121; RXN-8563)
   enzyme: (+)-α-pinene synthase [Picea abies], encoded by TPS-Pin; evidence: PMID 15310829. Note: A cDNA clone was isolated from the shoots of Norway spruce (Picea abies L. Karst) seedlings. The cDNA cloned and expressed into E. coli where was tested for its terpene synthase activity in the presence of geranyl pyrophosphate, (2E,6E)-farnesyl pyrophosphate and geranylgeranyl pyrophosphate. Of the three tested substrates, only geranyl pyrophosphate amounted any detectable product. The enzyme predominantly catalyzed the formation (-)-β-pinene (57.1%), (-)-α-pinene (27.4%), (-)-β-phellandrene (11%), β-myrcene (2.1%), and trace amounts of (4R)-limonene (0.7%), (+)-α-pinene (0.7%), (+)-β-pinene (0.6%), (4S)-limonene (0.4%).
- (2E,6E)-farnesyl pyrophosphate => (+)-α-cadinene + pyrophosphate (EC 4.2.3; RXN-8589)
   enzyme: (+)-α-cadinene synthase [Abies grandis], encoded by f-δsel1 (AG4); evidence: PMID 9442047. Note: δ-Selinene synthase is primarily involved in the biosynthesis of sesquiterpenes in Abies grandis (Grand Fir) but has been shown to produce a range of monoterpenes when incubated in the presence of geranyl diphosphate. Sesquiterpenes detected (in decreasing amounts): (+)-δ-selinene (25.3%), (E,E)-germacrene B (17.4%), guaia-6,9-diene (9.7%), germacrene A (6.7%), (+)-δ-amorphene (6.4%), germacrene C (3.4%), (-)-α-amorphene (2.7%), α-selinene (1.7%), (-)-β-caryophyllene (1.5%), (+)-δ-cadinene (1.4%), (Z,E)-germacrene B (1.3% tentative assignment), seli-3,7(11)-diene (1.2%), (-)-germacrene D (0.8%), α-humulene (0.7%), (S)-β-bisabolene (0.7%), sibirene (0.7%), α-guaiene (0.2%), (+)-α-cadinene (0.2%), α-ylangene (0.1%) and α-copaene (0.1%). Several additional unknown sesquiterpenes were detected in minor amounts (less than 1%). Monoterpenes detected (in decreasing amounts): (4S)-limonene (41.2%), (Z)-β-ocimene (22.4%), β-myrcene (15.1%), terpinolene (9.3%), (E)-β-ocimene (6.0%), α-terpinene (3.6%), γ-terpinene (2.4%) and several others detected in minor amounts (less than 1%).
- (2E,6E)-farnesyl pyrophosphate => (+)-isoitalicene + pyrophosphate (EC 4.2.3; RXN-13373)
   enzyme: isoitalicene synthase [Vitis vinifera], encoded by VvPNbCur; evidence: PMID 20964856. Note: VvPNbCur is a terpene synthase enzyme found in the Pinot Noir variety of wine grapes. In vitro assays revealed that this enzyme makes a variety of products when incubated with isoprenoid precusors such as FPP. (-)-β-curcumene (22%) is the most prevalent reaction product, followed by (E) γ-bisabolene (18%), (+)-isoitalicene (16%), and (-)-α-bisabolol (14%). Several other minor products were also produced by VvPNbCur, including (S)-β-bisabolene (7%), (+)-epi-β-santalene (7%), (E)-β-farnesene (3 %), γ-curcumene (3%), and (Z)-α-bergomotene. Three unknown compounds were also produced at small levels, each accounting for 5% or less of the total accumulation of compounds.
- (2E,6E)-farnesyl pyrophosphate => β-sesquiphellandrene + pyrophosphate (EC 4.2.3.123; RXN-8430)
   enzyme: β-sesquiphellandrene synthase [Arabidopsis thaliana], encoded by AT5G44630; located in cytosol; evidence: PMID 15918888. Note: The terpene synthase coded by AT5G44630 in Arabidopsis thaliana produces a large number of volatile sesquiterpenes from farnesyl diphosphate. The variety of products can be accounted for by rearrangements in unstable intermediates. The major products are (+)-α-barbatene and (+)-thujopsene, while 11 other identified compounds and a number of unidentified compounds are also produced.
   enzyme: β-sesquiphellandrene synthase [Zea mays], encoded by TPS10; evidence: PMID 16418295. Note: A gene with sequence similarities with terpene synthases from other species was isolated from a maize ESTs library. The gene was introduced into Arabidopsis thaliana (which does not normally release volatile terpenes at the rosette stage) for analysis of mixture of sesquiterpenes produced by the gene product. The enzyme encoded by the maize TPS10 was thereby shown to produce (in decreasing quantities): (E)-β-farnesene, (-)-endo-α-bergamotene, β-sesquiphellandrene, (S)-β-bisabolene, α-zingiberene and sesquisabinene. The gene was also heterologously expressed in Escherichia coli, where it was shown to produce the same mixture of sesquiterpenes.
- (2E,6E)-farnesyl pyrophosphate => α-himachalene + pyrophosphate (EC 4.2.3; RXN-8543)
   enzyme: α-himachalene synthase [Abies grandis], encoded by f-γhum (AG5); evidence: PMID 9442047. Note: γ-Humulene synthase is primarily involved in the biosynthesis of sesquiterpenes in Abies grandis (Grand Fir) but has been shown to produce a range of monoterpenes when incubated in the presence of geranyl diphosphate. Sesquiterpenes detected (in decreasing amounts): γ-humulene (28.6%), sibirene (15.1%), longifolene (11.8%), β-himachalene (7.2%), γ-himachalene (5.8%), α-himachalene (4.8%), (S)-β-bisabolene (3.9%), α-longipinene (3.4%), (+)-sativene (3.1%), α-ylangene (2.7%), β-gurjunene (2.0%), (E) γ-bisabolene (1.9%), β-longipinene (1.5%), (E)-β-farnesene (1.3%). A large number of sesquiterpenes produced in small amounts were also detected: α-cubebene (0.9%), (+)-δ-amorphene (0.5%), (-)-α-amorphene (0.5%), β-ylangene (0.3%), longicyclene (0.2%), α-cubebene (0.1%), (-)-β-cubebene (0.1%), α-copaene (0.1%), (Z,E)-germacrene B (0.1%), and cyclosativene (<0.1%). Twenty-six additional sesquiterpenes in amounts below 1% were detected. Monoterpenes detected (in decreasing amounts): (4S)-limonene (65%), terpinolene (21%), β-myrcene (9%), (E)-β-ocimene (5%) and several other detected in minor amounts (less than 1%).
- geranyl pyrophosphate => γ-terpinene + pyrophosphate (EC 4.2.3.114; RXN-8547)
   enzyme: γ-terpinene synthase [Abies grandis], encoded by f-δsel1 (AG4); evidence: PMID 9442047. Note: δ-Selinene synthase is primarily involved in the biosynthesis of sesquiterpenes in Abies grandis (Grand Fir) but has been shown to produce a range of monoterpenes when incubated in the presence of geranyl diphosphate. Sesquiterpenes detected (in decreasing amounts): (+)-δ-selinene (25.3%), (E,E)-germacrene B (17.4%), guaia-6,9-diene (9.7%), germacrene A (6.7%), (+)-δ-amorphene (6.4%), germacrene C (3.4%), (-)-α-amorphene (2.7%), α-selinene (1.7%), (-)-β-caryophyllene (1.5%), (+)-δ-cadinene (1.4%), (Z,E)-germacrene B (1.3% tentative assignment), seli-3,7(11)-diene (1.2%), (-)-germacrene D (0.8%), α-humulene (0.7%), (S)-β-bisabolene (0.7%), sibirene (0.7%), α-guaiene (0.2%), (+)-α-cadinene (0.2%), α-ylangene (0.1%) and α-copaene (0.1%). Several additional unknown sesquiterpenes were detected in minor amounts (less than 1%). Monoterpenes detected (in decreasing amounts): (4S)-limonene (41.2%), (Z)-β-ocimene (22.4%), β-myrcene (15.1%), terpinolene (9.3%), (E)-β-ocimene (6.0%), α-terpinene (3.6%), γ-terpinene (2.4%) and several others detected in minor amounts (less than 1%).
   enzyme: γ-terpinene synthase [Picea abies], encoded by TPS-Car; evidence: PMID 12602896. Note: A cDNA clone was isolated from young developing shoots and foliage of Norway spruce (Picea abies L. Karst). The cDNA cloned and expressed into E. coli where it was tested for its terpene synthase activity in the presence of geranyl pyrophosphate, (2E,6E)-farnesyl pyrophosphate and geranylgeranyl pyrophosphate. Of the three tested substrates, only geranyl pyrophosphate amounted any detectable product: (+)-3-carene (77.7%), terpinolene (11%), sabinene (5%), β-myrcene (3%), γ-terpinene (1%), (-)-α-pinene (0.9%), (-)-β-phellandrene (0.7%), α-terpinene (0.6%), (4S)-limonene (0.4%).
- geranyl pyrophosphate => α-terpinene + pyrophosphate (EC 4.2.3.115; RXN-8546)
   enzyme: α-terpinene synthase [Abies grandis], encoded by f-δsel1 (AG4); evidence: PMID 9442047. Note: δ-Selinene synthase is primarily involved in the biosynthesis of sesquiterpenes in Abies grandis (Grand Fir) but has been shown to produce a range of monoterpenes when incubated in the presence of geranyl diphosphate. Sesquiterpenes detected (in decreasing amounts): (+)-δ-selinene (25.3%), (E,E)-germacrene B (17.4%), guaia-6,9-diene (9.7%), germacrene A (6.7%), (+)-δ-amorphene (6.4%), germacrene C (3.4%), (-)-α-amorphene (2.7%), α-selinene (1.7%), (-)-β-caryophyllene (1.5%), (+)-δ-cadinene (1.4%), (Z,E)-germacrene B (1.3% tentative assignment), seli-3,7(11)-diene (1.2%), (-)-germacrene D (0.8%), α-humulene (0.7%), (S)-β-bisabolene (0.7%), sibirene (0.7%), α-guaiene (0.2%), (+)-α-cadinene (0.2%), α-ylangene (0.1%) and α-copaene (0.1%). Several additional unknown sesquiterpenes were detected in minor amounts (less than 1%). Monoterpenes detected (in decreasing amounts): (4S)-limonene (41.2%), (Z)-β-ocimene (22.4%), β-myrcene (15.1%), terpinolene (9.3%), (E)-β-ocimene (6.0%), α-terpinene (3.6%), γ-terpinene (2.4%) and several others detected in minor amounts (less than 1%).
   enzyme: α-terpinene synthase [Picea abies], encoded by TPS-Car; evidence: PMID 12602896. Note: A cDNA clone was isolated from young developing shoots and foliage of Norway spruce (Picea abies L. Karst). The cDNA cloned and expressed into E. coli where it was tested for its terpene synthase activity in the presence of geranyl pyrophosphate, (2E,6E)-farnesyl pyrophosphate and geranylgeranyl pyrophosphate. Of the three tested substrates, only geranyl pyrophosphate amounted any detectable product: (+)-3-carene (77.7%), terpinolene (11%), sabinene (5%), β-myrcene (3%), γ-terpinene (1%), (-)-α-pinene (0.9%), (-)-β-phellandrene (0.7%), α-terpinene (0.6%), (4S)-limonene (0.4%).
